Induction and evasion of type I interferon responses by influenza viruses
Induction and evasion of type I interferon responses by influenza viruses. Adolfo García-Sastre. Virus Res. ;162(0):12-18. PMC3640439, F1

Influenza virus enters the cell through the endocytic pathway. Fusion of the envelope of the virus to that of the endosome results in the release of the segmented genome of the virus, which is transported to the nucleus where replication takes place. During this entry process, some virions may not escape the endosome and expose the viral RNA to TLR3/7/8 present in specialized cells, which recognize double stranded and single stranded RNA. At late times of infection, the newly synthesized viral RNA segments move to the cytoplasm, where they can encounter the ubiquitously expressed cytoplasmic sensor RIG-I before assembly of new virions takes place. The presence of a 5′-triphospate and of a partial double strand structure makes the influenza virus RNAs optimal substrates for RIG-I activation. Viral RNAs in the cytoplasm can also enter the endosome through autophagic processes. TLR signaling by the adaptors TRIF or MyD88, and RIG-I signaling by the adaptor MAVS triggers signal transduction cascade that results in activation of IRF3/7 and NF-kB factors that translocates to the nucleus where they promote the synthesis of type I and type III IFN mRNAs.

Automatic matches of the figure's words to Homo sapiens gene names (unchecked): TLR8, TLR3, TLR7, MYD88, IRF3, MAVS
